MNXR137248: D-3-hydroxyacyl-CoA dehydrogenase

Reaction: NADH + 3-keto-C14-CoA = 3-hydroxy-C14-CoA + NAD(+)
Not balanced or not checked.

The same reaction in each source database:
- ModelSEED rxn12967 (D-3-hydroxyacyl-CoA dehydrogenase; FOX2_3): NAD + 3-hydroxy-C14-CoA = NADH + H+ + 3-keto-C14-CoA
